Pathway figure: Upon T-cell receptor (TCR) signaling, the protein arginine methyltransferase PRMT5 interacts with DUSP14 and induces its methylation on Arg17, Arg38, and Arg45 residues
Paper: Regulation of Dual-Specificity Phosphatase (DUSP) Ubiquitination and Protein Stability. Hsueh-Fen Chen, et al. Int J Mol Sci. 2019 Jun;20(11):2668. PMC6600639, F1
Candidate Homo sapiens genes, from OCR of the figure and alias matching: TAB1, DUSP14, TRAF2, PRMT5

Caption: Upon T-cell receptor (TCR) signaling, the protein arginine methyltransferase PRMT5 interacts with DUSP14 and induces its methylation on Arg17, Arg38, and Arg45 residues. Arginine-methylated DUSP14 then interacts with the ubiquitin E3 ligase TRAF2, which binds to the motif containing IAQIT residues of DUSP14 and then promotes K63-linked ubiquitination on Lys103 residue of DUSP14. Methylation and subsequent ubiquitination enhance the phosphatase activity of DUSP14. Activated DUSP14 dephosphorylates TAB1, leading to sequential inactivation of TAK1 and downstream IKK/JNK activities. Activated DUSP14 also directly dephosphorylates ERK and attenuates the ERK signaling pathway. Arrows denote activation; T bars denote inhibition.
